diethyl 2-((3-dimethylcarbamoyl-4-((4'-trifluoromethylbiphenyl-2-carbonyl)amino)phenyl)acetyloxymethyl)-2-phenylmalonate
Mesocricetus auratus, Comparative Toxicogenomics Database, MeSH C556241

Diethyl 2-((3-dimethylcarbamoyl-4-((4'-trifluoromethylbiphenyl-2-carbonyl)amino)phenyl)acetyloxymethyl)-2-phenylmalonate results in decreased activity of protein:
- MTTP (PMID 20974698)

Effects on cell and tissue processes:
- diethyl 2-((3-dimethylcarbamoyl-4-((4'-trifluoromethylbiphenyl-2-carbonyl)amino)phenyl)acetyloxymethyl)-2-phenylmalonate inhibits the reaction [[[Cholesterol, Dietary co-treated with Dietary Fats] affects cholesterol metabolic process] which results in increased abundance of Cholesterol], in Plasma (PMID 20974698)
- diethyl 2-((3-dimethylcarbamoyl-4-((4'-trifluoromethylbiphenyl-2-carbonyl)amino)phenyl)acetyloxymethyl)-2-phenylmalonate inhibits the reaction [[[Cholesterol, Dietary co-treated with Dietary Fats] affects triglyceride metabolic process] which results in increased abundance of Triglycerides], in Liver (PMID 20974698)
